Organism: Homo sapiens

Receptors in cell-cell communication lists:
NR1H4 (Bile acid receptor): listed by CellChatDB v2, CellPhoneDB v5; Androsterone signalling; non-protein signaling; Signaling by Steroids; ligand-receptor

Ligand: Androsterone (made or released through HSD17B6)